Enterobactin biosynthesis in Shigella dysenteriae serotype 1 (strain Sd197)

Class: Siderophore biosynthesis

Member: Proofreading thioesterase EntH, gene entH (SDY_0528), UniProt Q32IX2, EC 3.1.2.-
  Location: Cytoplasm
  Function: Required for optimal enterobactin synthesis. Acts as a proofreading enzyme that prevents EntB misacylation by hydrolyzing the thioester bound existing between EntB and wrongly charged molecules.
  Evidence for the pathway: by sequence model
